UDP-3-acetamido-2-(glycyl)amino-2,3-dideoxy-alpha-D-glucuronate (cpd46397) in ModelSEED biochemistry

formula C19H27N5O18P2, charge -2, mass 675.392; SMILES CC(=O)N[C@H]1[C@H](O)[C@@H](C(=O)[O-])O[C@H](OP(=O)([O-])OP(=O)([O-])OC[C@H]2O[C@@H](n3ccc(=O)[nH]c3=O)[C@H](O)[C@@H]2O)[C@@H]1NC(=O)C[NH3+]; InChIKey GAOQBGQNAXTDQV-ODMXAZMNSA-L

Synonyms: UDP-3-acetamido-2-(glycyl)amino-2,3-dideoxy-alpha-D-glucuronic acid; UDP-Glc(2NGly)(3NAc)A

MetaCyc CPD-24133

Formed in:
- Glycine + UDP-3-acetamido-2-amino-2,3-dideoxy-alpha-D-glucuronate <=> H2O + UDP-3-acetamido-2-(glycyl)amino-2,3-dideoxy-alpha-D-glucuronate (rxn58421)
Consumed in:
- UDP-3-acetamido-2-(glycyl)amino-2,3-dideoxy-alpha-D-glucuronate <=> UDP-3-acetamido-2-(glycyl)amino-2,3-dideoxy-alpha-D-mannuronate (rxn59703)